MNXR181128: alcohol dehydrogenase [NAD(P)+]

Reaction: H(+) (MNXM1) + NADPH (MNXM738702) + Phellandral (MNXM74856) = (1S,2R,4R)-neoisodihydrocarveol (MNXM4905) + NADP(+) (MNXM5)
Mass and charge balanced.
Compounds:
- H(+) (MNXM1; mnx:PROTON), H, charge 1, SMILES [H+]
- NADPH (MNXM738702; chebi:57783), C21H26N7O17P3, charge -4, SMILES NC(=O)C1=CN([C@@H]2O[C@H](COP(=O)([O-])OP(=O)([O-])OC[C@H]3O[C@@H](N4C=NC5=C4N=CN=C5N)[C@H](OP(=O)([O-])[O-])[C@@H]3O)[C@@H](O)[C@H]2O)C=CC1
- Phellandral (MNXM74856; chebi:167401), C10H16O, charge 0, SMILES CC(C)C1CC=C(C=O)CC1
- (1S,2R,4R)-neoisodihydrocarveol (MNXM4905; chebi:50232), C10H18O, charge 0, SMILES C=C(C)[C@@H]1CC[C@H](C)[C@H](O)C1
- NADP(+) (MNXM5; chebi:58349), C21H25N7O17P3, charge -3, SMILES NC(=O)C1=CC=C[N+]([C@@H]2O[C@H](COP(=O)([O-])OP(=O)([O-])OC[C@H]3O[C@@H](N4C=NC5=C4N=CN=C5N)[C@H](OP(=O)([O-])[O-])[C@@H]3O)[C@@H](O)[C@H]2O)=C1
EC numbers: 1.1.1.71 (alcohol dehydrogenase [NAD(P)(+)])

The same reaction in each source database:
- ModelSEED rxn35792 (alcohol dehydrogenase [NAD(P)+]; ALCOHOL-DEHYDROGENASE-NADP+-RXN.c.metaexp.CPD-10031_CPD-12467_NADP_NADPH; alcohol dehydrogenase [NAD(P)]; alcohol:NAD(P)+ oxidoreductase; aldehyde reductase (NADPH/NADH); retinal reductase): NADP + (1S,2R,4R)-Neoiso-dihydrocarveol = NADPH + H+ + 4-isopropylcyclohexenecarbaldehyde
